Aclacinomycin A biosynthetic gene cluster (DoBISCUIT) (part 1 of 2)

Organism: Streptomyces galilaeus; strain ATCC 31615

Genes, in cluster order
- aknM (Acla_00010, AF257324 617-3, -): putative NDP-hexose C-4 ketoreductase(fragment). L-rhodosamine L-2-deoxyfucose; 2.3 modification addition of sugar moiety
- aknL (Acla_00020, AF257324 1261-656, -): putative NDP-hexose epimerase. L-rhodosamine L-2-deoxyfucose L-rhodinose; 2.3 modification addition of sugar moiety; EC 5.1.3.-
  note: dTDP-4-keto-6-deoxyhexose 3,5-epimerase
  PMID 12137949: Cloning and characterization of Streptomyces galilaeus aclacinomycins polyketide synthase (PKS) cluster. (Gene. , 2002) Curator's comment: aclacinomycin PKSを含んだ13.5kb領域のクローニング、シークエンス報告論文。 deoxysugar生合成に参加するepimerase (aknL) 配列解析のみ。 dTDP-4-keto-6-deoxy-D-glucose→dTDP-4-keto-L-rhamnoseへの変換が提唱されているDnmUに高い類似性あり。 Related Reference ACC Q9S0P2 NITE Aver_00150 PmId PMID 11451669: Insights about the biosynthesis of the avermectin deoxysugar L-oleandrose through heterologous expression of Streptomyces avermitilis deoxysugar genes in Streptomyces lividans. (Chem Biol. , 2001) Curator's comment: Blast 21st, id58%, 3e-58 Streptomyces avermitilis_aveBV(avrF) dTDP-4-keto-6-deoxyhexose 3,5-epimerase [DoBISCUIT]NDP-hexose 5-epimerase Table1. avrF/aveBV: dTDP-4-keto-6-deoxyglucose 3-epimerase  (本文を読むと5-epimeraseの間違いと思われる。) S.lividansでS.avermitilis avrBCDEFGHIを発現させて外因性aglyconeと反応させて産物解析。 delta-avrFな発現株では、C-13にD-olivoseが1つbeta-glycoside結合したavermectin A1a3を産生する。 avermectin A1a3を産生できるのはdelta-avrFのみ。 C-3での立体化学は最終的に3-O-methyltransferaseによって決定されるので、AvrF proteinは5-epimeraseであって3,5-epimeraseではない。
- aknK (Acla_00030, AF257324 2596-1274, -): L-2-deoxyfucose glycosyltransferase. 2.3 modification addition of sugar moiety
  note: glycosyl transferase
  PMID 12137949: Cloning and characterization of Streptomyces galilaeus aclacinomycins polyketide synthase (PKS) cluster. (Gene. , 2002) PMID 15078101: AknK is an L-2-deoxyfucosyltransferase in the biosynthesis of the anthracycline aclacinomycin A. (Biochemistry. , 2004) PMID 17685523: Characterization of rhodosaminyl transfer by the AknS/AknT glycosylation complex and its use in reconstituting the biosynthetic pathway of aclacinomycin A. (J Am Chem Soc. , 2007) Curator's comment: [PMID: 12137949](2002) aclacinomycin PKSを含んだ13.5kb領域のクローニング、シークエンス報告論文。 deoxysugar生合成に参加するglycosyl transferase (aknK) 配列解析のみ。 -- [PMID: 15078101](2004) abstract AknKを異種性発現して精製、実験に使用。 dTDP-L-2-deoxyfucoseとrhodosaminyl aklavinoneから、AknKはL-2-deoxyfucosyl-L-rhodosaminyl aklavinoneを生成。 dTDP-L-daunosamineなどでも作用し、anthracycline骨格で2糖目を組み立てる。 活性は下がるが、rhodosaminyl aklavinoneにdTDP-L-2-deoxyfucoseをtandemに追加して、L-deoxyfucosyl-L-deoxyfucosyl-L-rhodosaminyl aklavinoneを産生することもできる。 -- [PMID: 17685523](2007) AknSはゆっくりな基質としてdTDP-2-deoxyfucoseを受け入れるけど、AknKはdTDP-L-rhodosamineを利用できない。
- aknE1 (Acla_00040, AF257324 4034-2682, -): putative cyclase/dehydratase. 1st ring; 3.4 other modification
  note: putative bifunctional aromatase
  PMID 12137949: Cloning and characterization of Streptomyces galilaeus aclacinomycins polyketide synthase (PKS) cluster. (Gene. , 2002) Curator's comment: aclacinomycin PKSを含んだ13.5kb領域のクローニング、シークエンス報告論文。 AknE1: aromatase, putative bifunctional 配列解析のみ。 type II PKS clusterに見られるaromatasesよりC末が130aa長く、この部分は機能不明なDpsH(DnmW)にid44%あり。 Akn clusterには他にDpsH homologueあり(AknV)。 AknE1と同じように長いタイプのaromoataseもS.purpurascensのrhodomycin clusterにある(rdmK)。 Related Reference ACC Q54811 NITE Adria_00240 PmId PMID 9224566: Iterative type II polyketide synthases, cyclases and ketoreductases exhibit context-dependent behavior in the biosynthesis of linear and angular decapolyketides. (Chem Biol. , 1997) Curator's comment: Blast 14th, id56%, 6e-88, C末足りない Streptomyces peucetius_dpsF Daunorubicin-doxorubicin polyketide synthase [DoBISCUIT]cyclase/dehydrase minimal PKS + KR + CYCをjadomycin, daunorubicin, tetracenomycinのgenesで構成し、そのplasmid発現株での産物を解析。 JadD, DpsFの両cyclasesはC-9で還元されたdecaketidesの位置特異的なfirst-ring cyclase/dehydrasesであることが示された。
- aknA (Acla_00050, AF257324 4867-4082, -): putative polyketide C-9 ketoreductase. 3.3 modification reduction
  note: polyketide ketoreductase
  PMID 12137949: Cloning and characterization of Streptomyces galilaeus aclacinomycins polyketide synthase (PKS) cluster. (Gene. , 2002) Curator's comment: aclacinomycin PKSを含んだ13.5kb領域のクローニング、シークエンス報告論文。 AknA: polyketide ketoreductase (KRI) S.galilaeusの株違い3AR-33のKRIとほとんど同じ。 KRI はpolyketide鎖のC2でketo基→OH基へ還元する。 そのOH基は、AROによる最初の環のclosing and aromatisingのときに除去される。 間違った折りたたみをされたpolyketideを産生するS.galilaeus polyketide KR不全mutant H061は、plasmid pSgs15(aknLKE1AXBCDE2F)の導入でaclacinomycin産生を回復した。 Related Reference ACC Q8VWB5 PmId PMID 8157619: Nucleotide sequence of the aknA region of the aklavinone biosynthetic gene cluster of Streptomyces galilaeus. (J Bacteriol. , 1994) Curator's comment: Blast 2nd, id98%, 1e-145 Streptomyces galilaeusの株違い3AR-33での報告。 2-hydroxyaklavinone(polyketide C9の位置にOH基が残っているaklavinone)を産生するS. galilaeus ANR-58では、aknAの配列に変更がある。 ACC Q56166 NITE Jado_00110 PmId PMID 7881555: Cloning and characterization of polyketide synthase genes for jadomycin B biosynthesis in Streptomyces venezuelae ISP5230. (Microbiology. , 1994) PMID 9224566: Iterative type II polyketide synthases, cyclases and ketoreductases exhibit context-dependent behavior in the biosynthesis of linear and angular decapolyketides. (Chem Biol. , 1997) Curator's comment: Blast 21st, id73%, 1e-104 Streptomyces venezuelae_ORF5(jadE) Ketoreductase -- [PMID: 7881555](1994) ORF5(=jadEに相当)は配列解析からketoreductaseであると提唱されている。 ORF2-ORF4領域(ORF5も含まれる)を含んだplasmidの染色体DNAへの組み込みは、jadomycin B産生を激しく抑制したが、成長や胞子色素沈着には影響なし。 -- [PMID: 
- aknX (Acla_00060, AF257324 5079-5447, +): putative 12-deoxyaklanonic acid C-12 oxygenase. anthraquinone; 3.3 modification reduction
  note: polyketide oxygenase
  PMID 12137949: Cloning and characterization of Streptomyces galilaeus aclacinomycins polyketide synthase (PKS) cluster. (Gene. , 2002) Curator's comment: aclacinomycin PKSを含んだ13.5kb領域のクローニング、シークエンス報告論文。 AknX: mono-oxygenase 配列解析のみ。 anthracycline polyketidesのC12で酸素を添加し、aklanonic acidを形成すると提唱。 Related Reference ACC Q8VWB4 PmId PMID 12399480: Expression, purification, and characterization of AknX anthrone oxygenase, which is involved in aklavinone biosynthesis in Streptomyces galilaeus. (J Bacteriol. , 2002) Curator's comment: Streptomyces galilaeusの株違い3AR-33 Blast 2nd, id98%, 1e-62 Streptomyces galilaeus_aknX AknX AknXをE.coliで過剰発現、精製、酵素活性測定。 emodinanthrone → anthraquinone emodinへ変換するanthrone oxygenase activity確認あり。 TcmHのようなoxygen activationのための補欠分子族を持たないので、peroxy anion intermediateを介した異なるメカニズムが提唱されている。 anthranol anionの形成で反応は始まり、それは固定された向きでTrp-67とのπ-π複合体形成によって安定化される。それからhydroperoxyanthroneがdioxygen添加によって形成され、続いてanthraquinone形成のためにdehydrateされる、と提唱されている(Fig9)。
- aknB (Acla_00070, AF257324 5444-6715, +): polyketide synthase beta-ketoacyl synthase subunit. type II PKS; 1.1 PKS
  note: ketosynthase KSI; minimal PKS
  domain order (lower case is inactive): KS
  PMID 12137949: Cloning and characterization of Streptomyces galilaeus aclacinomycins polyketide synthase (PKS) cluster. (Gene. , 2002) Curator's comment: aclacinomycin PKSを含んだ13.5kb領域のクローニング、シークエンス報告論文。 AknB: ketosynthase I (KS-alpha) active siteを保存している。 plasmid pSgsPCR6(aknBCDE2F)は、S.galilaeusのminimal PKS不全mutant H071を相補し、anthracyclinone産生を回復。 S.lividans TK24 and A.coelicolor CH999において、pMC10aM導入でauramycinone産生。 pMC10aMのminimal PKS genes(snoa123)をaclacinomycin clusterのminimal PKS genes(aknBCDE2F)で置換して導入するとaklavinone産生。 aknB単独での機能確認はされていない。 Related Reference ACC Q55223 NITE Dauno_00160 PmId PMID 9098068: Minimal Streptomyces sp. strain C5 daunorubicin polyketide biosynthesis genes required for aklanonic acid biosynthesis. (J Bacteriol. , 1997) Curator's comment: Blast 13th, id69%, 1e-161 Streptomyces sp.(Strain C5)_dauA Polyketide synthase daunorubicin (DNR), doxorubicin (DXR)の前駆体であるaklanonic acidを異種性ホストで産生するために必要な最小遺伝子は、dpsG (ACP), dauI (regulatory activator), dpsA (KS alpha), dpsB (KS beta), dpsF (aromatase), dpsE (polyketide reductase), and dauG (putative deoxyaklanonic acid oxygenase)であるということを実証している。 dpsA(KS alpha)がこのentryに相当。
- aknC (Acla_00080, AF257324 6712-7935, +): polyketide synthase chain length factor subunit. type II PKS; 1.1 PKS
  note: KS II; minimal PKS; chain length determinant
  domain order (lower case is inactive): CLF
  PMID 12137949: Cloning and characterization of Streptomyces galilaeus aclacinomycins polyketide synthase (PKS) cluster. (Gene. , 2002) Curator's comment: aclacinomycin PKSを含んだ13.5kb領域のクローニング、シークエンス報告論文。 AknC: ketosynthase II (KS-beta) active siteを保存していない。 plasmid pSgsPCR6(aknBCDE2F)は、S.galilaeusのminimal PKS不全mutant H071を相補し、anthracyclinone産生を回復。 S.lividans TK24 and A.coelicolor CH999において、pMC10aM導入でauramycinone産生。 pMC10aMのminimal PKS genes(snoa123)をaclacinomycin clusterのminimal PKS genes(aknBCDE2F)で置換して導入するとaklavinone産生。 aknC単独での機能確認はされていない。 Related Reference ACC Q54174 NITE Urd_00130 PmId PMID 7592377: Cloning and characterization of a polyketide synthase gene from Streptomyces fradiae Tu2717, which carries the genes for biosynthesis of the angucycline antibiotic urdamycin A and a gene probably involved in its oxygenation. (J Bacteriol. , 1995) Curator's comment: Blast 9th, id63%, 1e-137 Streptomyces fradiae_urdB Putative chain length determinant urdEFABCDを含むcosmid purd8をS.lividans TK24へ導入すると、urdamycin抵抗性を獲得。 urdamycin産生株S.fradiae Tu2717染色体から、urdE-C末+urdFABを含むfragment g領域を削除するとurdamycin産生不可。 AA配列解析で、UrdBは芳香族PKS gene clustersのCLFに似ている。 UrdAとUrdBはid36%で似ているが、UrdBはactive site cysteineを持っていない。 TcmK ketoacyl synthase or TcmL chain length factorのどちらかを障害してtetracenomycin C非産生にしたStreptomyces glaucescensのmutantで、urdFABを異種性発現したらどちらのmutantも相補され、tetracenomycin Cを産生できた。
- aknD (Acla_00090, AF257324 8039-8314, +): polyketide synthase acyl carrier protein subunit. type II PKS; 1.1 PKS
  note: acyl carrier protein
  domain order (lower case is inactive): ACP
  PMID 12137949: Cloning and characterization of Streptomyces galilaeus aclacinomycins polyketide synthase (PKS) cluster. (Gene. , 2002) Curator's comment: aclacinomycin PKSを含んだ13.5kb領域のクローニング、シークエンス報告論文。 AknD: Acyl carrier protein (ACP) 配列類似性からACPと判断。 overlapがあるので、たぶんaknE2と翻訳共役する。 plasmid pSgsPCR6(aknBCDE2F)は、S.galilaeusのminimal PKS不全mutant H071を相補し、anthracyclinone産生を回復。 S.lividans TK24 and A.coelicolor CH999において、pMC10aM導入でauramycinone産生。 pMC10aMのminimal PKS genes(snoa123)をaclacinomycin clusterのminimal PKS genes(aknBCDE2F)で置換して導入するとaklavinone産生。 Related Reference ACC Q9ZAU0 NITE Adria_00040 PmId PMID 7828855: Characterization of the Streptomyces peucetius ATCC 29050 genes encoding doxorubicin polyketide synthase. (Gene. , 1994) Curator's comment: Blast 17th, id44%, 1e-10 Streptomyces peucetius_dpsG Daunorubicin acyl carrier protein doxorubicin (DXR), daunorubicin (DNR)の中間体12-deoxyaklanonic acidの形成には、PKS領域遺伝子dpsF-dpsDと共にdpsGが発現される必要があることが報告されている。 ACC P12885 NITE Grana_00280 PmId PMID 8468280: Genetic construction and functional analysis of hybrid polyketide synthases containing heterologous acyl carrier proteins. (J Bacteriol. , 1993) PMID 9305965: Utilization of enzymatically phosphopantetheinylated acyl carrier proteins and acetyl-acyl carrier proteins by the actinorhodin polyketide synthase. (Biochemistry. , 1997) Curator's comment: Blast 18th, id46%, 1e-10 Streptomyces violaceoruber_gra-orf3 Granaticin polyketide synthase acyl carrier protein --- [PMID: 8468280](1993) actin
- aknE2 (Acla_00100, AF257324 8311-9417, +): polyketide synthase beta-ketoacyl synthase subunit. propionyl-CoA dependent type II PKS; 1.1 PKS
  note: similar to DpsC
  domain order (lower case is inactive): KS
  PMID 12137949: Cloning and characterization of Streptomyces galilaeus aclacinomycins polyketide synthase (PKS) cluster. (Gene. , 2002) Curator's comment: aclacinomycin PKSを含んだ13.5kb領域のクローニング、シークエンス報告論文。 AknE2: determines the starter unit overlapがあるので、たぶんaknDと翻訳共役する。 Daunorubicin生合成においてstarter unitとして役立つpropionateに関与するとされるDpsCに相同性あり。 plasmid pSgsPCR6(aknBCDE2F)は、S.galilaeusのminimal PKS不全mutant H071を相補し、anthracyclinone産生を回復。 S.lividans TK24 and A.coelicolor CH999において、pMC10aM導入でauramycinone(C9はmethyl基=acetate由来)産生。 pMC10aMのminimal PKS genes(snoa123)をaclacinomycin clusterのminimal PKS genes(aknBCDE2F)で置換して導入するとaklavinone(C9はethyl基=propionate由来)産生。 Related Reference ACC Q54816 NITE Adria_00290 PmId PMID 10419974: The Streptomyces peucetius dpsC gene determines the choice of starter unit in biosynthesis of the daunorubicin polyketide. (J Bacteriol. , 1999) PMID 10423255: Purification and properties of the Streptomyces peucetius DpsC beta-ketoacyl:acyl carrier protein synthase III that specifies the propionate-starter unit for type II polyketide biosynthesis. (Biochemistry. , 1999) Curator's comment: Blast 5th, id60%, 1e-103 Streptomyces peucetius_dpsC daunorubicin-doxorubicin polyketide synthase --- [PMID: 10419974](1999) dpsCDを含まないとstarter unitがacetateの化合物しかできない。 DnrG and DpsABEFG + purified DpsCで、starterがpropionyl-CoAのUMW5を産生できる。 DpsDに関しては、内在性の酵素が代替している可能性あり。 DpsCは、aklanonic acidの最初の5C unitを合成するために、DpsG and DpsDと、またはDpsG, DpsD, and DpsABと一緒にKS IIIとして機能するかもしれないとref2で実証されている。 ↓そのref
- aknF (Acla_00110, AF257324 9414-10457, +): putative acyl-ACP thioesterase. type II thioesterase non-acetate starter unit; 1.4 Other
  note: similar to DpsD
  PMID 12137949: Cloning and characterization of Streptomyces galilaeus aclacinomycins polyketide synthase (PKS) cluster. (Gene. , 2002) Curator's comment: aclacinomycin PKSを含んだ13.5kb領域のクローニング、シークエンス報告論文。 AknF: acyltransferase polyketide形成の開始で役割を果たすかもしれないDpsDに相同性あり。 plasmid pSgsPCR6(aknBCDE2F)は、S.galilaeusのminimal PKS不全mutant H071を相補し、anthracyclinone産生を回復。 S.lividans TK24 and A.coelicolor CH999において、pMC10aM導入でauramycinone(C9はmethyl基=acetate由来)産生。 pMC10aMのminimal PKS genes(snoa123)をaclacinomycin clusterのminimal PKS genes(aknBCDE2F)で置換して導入するとaklavinone(C9はethyl基=propionate由来)産生。 Related Reference ACC Q9KHK3 NITE Enter_00120 PmId PMID 21531566: Policing starter unit selection of the enterocin type II polyketide synthase by the type II thioesterase EncL. (Bioorg Med Chem. , 2011) Curator's comment: Blast 15th, id51%, 1e-72 Streptomyces maritimus_encL Putative acyl transferase EncL encL mutantはwildと類似したレベルのenterocinを産生。 encABCNDを含んだplasmidを異種性発現すると、benzoate-primed polyketides wailupemycinsを産生。 8His-tagged EncLをE.coliで産生してin vitro実験に使用。 EncABC + malonyl-CoA でuncharacterized acetate primed polyketidesが産生されるが、この反応にEncLを加えるとこれらの産物が減る。 EncABCN + benzoyl-CoA, malonyl-CoA でbenzoate-primed wailupemycinsが産生されるが、この反応にEncLを加えるとこれらの産物が増える。 acetyl- and benzoyl-EncC に EncLを加えたときのholo-EncC, acetyl-EncC, and benzoyl-EncCの量をタイムコースで定量。 acetyl-EncCはEncLを加えて30秒後に枯渇。これに対応するholo-EncC増加あり。 benzoyl-EncCは相対的にゆっくり加水分解された。 これらの結果からEncLは、misprimed acetyl-ACP(EncC)を加水分解してEncCに戻すことにより正しいstarter unit benzoyl-ACP(E
- aknG (Acla_00120, AF257324 11371-10511, -): putative aklanonic acid O-methyltransferase. 3.2 modification methylation; EC 2.1.1.-
  note: aklanonic acid methyl transferase
  PMID 12137949: Cloning and characterization of Streptomyces galilaeus aclacinomycins polyketide synthase (PKS) cluster. (Gene. , 2002) Curator's comment: aclacinomycin PKSを含んだ13.5kb領域のクローニング、シークエンス報告論文。 AknG: methyl transferase 配列相同性から、aklanonic acidのcarboxyl基(-COOH)をエステル化するmethyltransferaseであるとされている。 Related Reference ACC Q54818 NITE Adria_00310 PmId PMID 7601857: Functional characterization and transcriptional analysis of a gene cluster governing early and late steps in daunorubicin biosynthesis in Streptomyces peucetius. (J Bacteriol. , 1995) Curator's comment: Blast 6th, id64%, 3e-99 Streptomyces peucetius Putative uncharacterized protein [DoBISCUIT]aklanonic acid O-methyltransferase_dnrC Streptomyces lividans TK24にpWHM918 (carrying dnrC)導入。 この株はaklanonic acid → aklanonic acid methylester(AAME)の変換ができる。 この変換でできた産物をdpsB(-)mutantに加えると、RHOへ変換可能。よって正しい中間体。 これらの演繹は、相同なStreptomyces sp. strain C5 dauC geneの機能と完全に一致する。
- aknH (Acla_00130, AF257324 11570-12004, +): putative aklanonic acid methyl ester cyclase. 4th ring; 3.4 other modification
  note: aklanonic acid methyl ester cyclase
  PMID 12137949: Cloning and characterization of Streptomyces galilaeus aclacinomycins polyketide synthase (PKS) cluster. (Gene. , 2002) PMID 10658662: Elucidation of anthracyclinone biosynthesis by stepwise cloning of genes for anthracyclines from three different Streptomyces spp. (Microbiology. , 2000) PMID 16414075: Crystal structure of the polyketide cyclase AknH with bound substrate and product analogue: implications for catalytic mechanism and product stereoselectivity. (J Mol Biol. , 2006) Curator's comment: [PMID: 12137949](2002) aclacinomycin PKSを含んだ13.5kb領域のクローニング、シークエンス報告論文。 AknH: aklanonic acid methyl ester cyclase(AAME-cyclase) aknH(旧acmA)はaglycone部分の最後の環を閉じるAAME-CYCをコードすると既に示されている。 ↓そのRef -- [PMID: 10658662](2000) S.lividans TK24にsno123ABCDEを発現するとnogalonic acid methyl ester(NAME)を蓄積。 sno123ABCDE+acmAを発現すると、4環目が閉じたauraviketoneを産生。 -- [PMID: 16414075](2006) abstract AknHとSnoaLは構造的、機構的に似ているが、反応産物が立体化学的に異なる。 同じ基質(NAME)を与えたとき、AknH産物は一般的なC9-R、SnoaL産物はC9-S。 これはAknHのTyr15 and Asn51に由来し、SnoaLのPhe and Leuで置換すると産物立体選択性は失われる。 Related Reference ACC Q54808 NITE Adria_00320 PmId PMID 7601857: Functional characterization and transcriptional analysis of a gene cluster governing early and late steps in daunorubicin biosynthesis in Streptomyces peucetius. (J Bacteriol. , 1995) PMID 10200167: DnrD cyclase involved in the biosynthesis of doxorubicin: purification and characterization of the recombinant enzyme. (Biochemistry. , 1999) Curator's comment: Blast 4th, id70%, 4e-51 Streptomy
- aknI (Acla_00140, AF257324 12048-12890, +): putative transcriptional regulator. SARP family; 4.1 transcriptional regulator
  note: regulator
  PMID 12137949: Cloning and characterization of Streptomyces galilaeus aclacinomycins polyketide synthase (PKS) cluster. (Gene. , 2002) Curator's comment: aclacinomycin PKSを含んだ13.5kb領域のクローニング、シークエンス報告論文。 AknI: activator 配列解析のみ。 SARP familyに属する酵素に相同性あり。 同じakn clusterのAknOにid47%. Related Reference ACC Q83X29 PmId PMID 12791134: The large linear plasmid pSLA2-L of Streptomyces rochei has an unusually condensed gene organization for secondary metabolism. (Mol Microbiol. , 2003) PMID 20378964: Regulation of lankamycin biosynthesis in Streptomyces rochei by two SARP genes, srrY and srrZ. (Biosci Biotechnol Biochem. , 2010) Curator's comment: Blast 22nd, id46%, 3e-53 Streptomyces rochei_srrY SARP family regulator SrrY --- [PMID: 12791134](2003) ORF75: SARP family regulatory protein Gene disruptionからLankacidin, Lankamycin産生に不可欠と確認。 conserved DNA-binding motifsのalignment fig.あり。 --- [PMID: 20378964](2010) 上記論文と同じ著者ら。 srrY geneはsrrZ mutantで転写されたが、srrZ geneはsrrY mutantで転写されなかった。 SrrY proteinは特異的にsrrZの promoter regionに結合することを確認。 srrZの相補はsrrY mutantにおいてlankamycin産生を回復した。 --->SARP gene srrYはpositive mannerでsecond SARP gene srrZの発現を直接的に制御する。 ACC P25047 NITE Adria_00210 PmId PMID 1729206: Regulation of secondary metabolism in Streptomyces spp. and overproduction of daunorubicin in Streptomyces peucetius. (J Bacteriol. , 1992) PMID 7868593: Functional characterization and transcriptional analysis of the dnrR1 locus, which controls daunorubicin biosynthesis in Streptomyces peucetius. (J Bacteri
- aknOx (Acla_00150, AF257324 13513-15150, +): aclacinomycin oxidoreductase FAD-dependent oxidoreductase. cinerulose A L-aculose; 2.3 modification addition of sugar moiety
  PMID 17242508: Structure determination by multiwavelength anomalous diffraction of aclacinomycin oxidoreductase: indications of multidomain pseudomerohedral twinning. (Acta Crystallogr D Biol Crystallogr. , 2007) PMID 17395717: Aclacinomycin oxidoreductase (AknOx) from the biosynthetic pathway of the antibiotic aclacinomycin is an unusual flavoenzyme with a dual active site. (Proc Natl Acad Sci U S A. , 2007) Curator's comment: [PMID: 17242508](2007) abstract [PMID: 17395717](2007) Aclacinomycin oxidoreductase (AknOx)は、Aclacinomycinグループのpolyketide抗生物質における最後の2steps、末端糖部分rhodinose→L-aculoseへの酸化を触媒する。 3つめの糖が rhodinose (Aclacinomycin N) ↓1st: C-4 hydroxy基からプロトン除去[Tyr-450] cinerulose A (Aclacinomycin A) ↓2nd: cineruloseのC3からプロトン除去[Tyr-378] L-aculose (Aclacinomycin Y) AknOxの異なる2つの反応が同じactive siteで触媒される。 この反応はFADの還元を伴う。